CHRNB2 (Homo sapiens): relations recorded in PathBank
These relations were computed from reaction records, so a cited paper may support only one of the underlying steps.

CHRNB2 catalyses a step that follows the step catalysed by SLC28A1; SLC28A2; SLC28A3; SLC29A1; SLC4A4 [PMID 1309946, 1325650, 7720699, 8626462, 8987816, 9037075 and 47 more].
CHRNB2 catalyses a step that precedes the step catalysed by SLC12A1; SLC28A1.
CHRNB2 is in a complex with CHRNA3.